Pathway figure: Medicinal Species of the Lycium Genus (Goji Berries) in East Asia: A Review of Its Effect on Cell Signal Transduction Pathways
Paper: The Medicinal Species of the Lycium Genus (Goji Berries) in East Asia: A Review of Its Effect on Cell Signal Transduction Pathways. Chenyu Jiang, et al. Plants (Basel). 2024 Jun;13(11). PMC11174690, F8
Candidate Homo sapiens genes, from OCR of the figure and alias matching: DLG4, NOS1, GRIN2B, GRIN1, GRIN2A, GRIN2C, GRIN2D, GRIN3A, GRIN3B, CREB1, CREB3, CREB5, CREB3L1, CREB3L2, CREB3L3, CREB3L4, CREM, ATF1, ATF2, BDNF, BDNF-AS, AKT1, AKT2, AKT3, CASP1, CASP2, CASP4, CASP5, CASP6, CASP8, CASP9, CASP10, CASP12, CASP14, CASP3, CASP7

Caption: Regulation of NMDAR-related signal transduction pathway by active ingredients in goji berries
